MNXR192514: RXN0-3441.c

Reaction: 2 superoxide (MNXM1107906) + 2 H(+) (MNXM1) + menadione (MNXM2397) = menadiol (MNXM3658) + 2 O2 (MNXM735438)
Mass and charge balanced.
Compounds:
- superoxide (MNXM1107906; chebi:18421), O2, charge -1, SMILES [O][O-]
- H(+) (MNXM1; mnx:PROTON), H, charge 1, SMILES [H+]
- menadione (MNXM2397; chebi:28869), C11H8O2, charge 0, SMILES CC1=CC(=O)C2=CC=CC=C2C1=O
- menadiol (MNXM3658; chebi:6746), C11H10O2, charge 0, SMILES CC1=CC(O)=C2C=CC=CC2=C1O
- O2 (MNXM735438; chebi:15379), O2, charge 0, SMILES O=O

The same reaction in each source database:
- Rhea 35611: menadiol + 2 O2 = menadione + 2 superoxide + 2 H(+)
- ModelSEED rxn26051 (RXN0-3441.c): 2 O2 + Menadiol = 2 H+ + 2 O2- + Menadione
